A KEGG ortholog group

[Functional classification]
KEGG Orthology (KO) > Not Included in Pathway or Brite > Unclassified: genetic information processing > Viral proteins

Name of this ortholog: Mimiviridae putative ATP-dependent RNA helicase
KEGG ortholog K26906
